Level of organisation: Tissue
Organ: blood
Component: object prostaglandin E2 (CHEBI:15551), action decreased
Upstream events: Inhibition, Cyclooxygenase activity
Downstream events: N/A, Gap

Name: Reduction, Prostaglandin E2 concentration
Key event 243, AOP-Wiki

Part of:
- Cyclooxygenase inhibition leading reproductive failure (AOP 28, as key event)